Pathway figure: Calcium signalling pathway enriched by 48 downregulated genes encoding 23 proteins marked by stars
Paper: A meta-analysis of gene expression data highlights synaptic dysfunction in the hippocampus of brains with Alzheimer’s disease. Saeedeh Hosseinian, et al. Sci Rep. 2020;10:8384. PMC7239885, F3
Automatic matches of the figure's words to Homo sapiens gene names (unchecked): MCU, PLN, CP, CAV1, CAV2, CAV3, HRC, TRDN, BCR

Caption: Calcium signalling pathway enriched by 48 downregulated genes encoding 23 proteins marked by stars. Reproduced with copyright permission from KEGG,.
